Organism: Helicobacter pylori (strain J99 / ATCC 700824) (Campylobacter pylori J99)

Sub-pathway: 5-amino-1-(5-phospho-D-ribosyl)imidazole-4-carboxamide from 5-amino-1-(5-phospho-D-ribosyl)imidazole-4-carboxylate
Step 2 of 2: Adenylosuccinate lyase, gene purB (jhp_1039), UniProt Q9ZKA2, EC 4.3.2.2
  N(6)-(1,2-dicarboxyethyl)-AMP => fumarate + AMP [RHEA:16853]
  (2S)-2-[5-amino-1-(5-phospho-beta-D-ribosyl)imidazole-4-carboxamido]succinate => 5-amino-1-(5-phospho-beta-D-ribosyl)imidazole-4-carboxamide + fumarate [RHEA:23920]
  Function: Catalyzes two reactions in de novo purine nucleotide biosynthesis. Catalyzes the breakdown of 5-aminoimidazole- (N-succinylocarboxamide) ribotide (SAICAR or 2-[5-amino-1-(5-phospho-beta-D-ribosyl)imidazole-4-carboxamido]succinate) to 5-aminoimidazole-4-carboxamide ribotide (AICAR or 5-amino-1-(5-phospho-beta-D-ribosyl)imidazole-4-carboxamide) and fumarate, and of adenylosuccinate (ADS or N(6)-(1,2-dicarboxyethyl)-AMP) to adenosine monophosphate (AMP) and fumarate.

Sub-pathway: N(1)-(5-phospho-D-ribosyl)glycinamide from 5-phospho-alpha-D-ribose 1-diphosphate
Step 2 of 2: Phosphoribosylamine--glycine ligase, gene purD (jhp_1140), UniProt Q9ZK07, EC 6.3.4.13
  5-phospho-beta-D-ribosylamine + glycine + ATP = N(1)-(5-phospho-beta-D-ribosyl)glycinamide + ADP + phosphate + H(+) [RHEA:17453]

Pathway: IMP biosynthesis via de novo pathway (purine metabolism) in Helicobacter pylori (strain J99 / ATCC 700824) (Campylobacter pylori J99).
